OPRK1 (opioid receptor kappa 1)
Homo sapiens, PhosphoSitePlus regulatory sites

Protein type: GPCR, family 1; Membrane protein, integral; Membrane protein, multi-pass; Receptor, GPCR
UniProt: P41145

Modified sites with a known effect (4):
- K338 ubiquitylation: AFLDENFkRCFRDFC | function: receptor internalization, induced; protein degradation | note: ubiquitination regulates but is not required for receptor downregulation | PMID 18212250
- K349 ubiquitylation: RDFCFPLkMRMERQS | function: receptor internalization, induced; protein degradation | note: ubiquitination regulates but is not required for receptor downregulation | PMID 18212250
- S358 phosphorylation: RMERQSTsRVRNTVQ | function: ubiquitination; enzymatic activity, induced | process: signaling pathway regulation | note: S358 phosphorylation enhances KOR-1 ubiquitination; KOR-agonist-induced signaling for p38 MAPK/ERK1/2 activation | PMID 18212250; 23086943
- K378 ubiquitylation: RDIDGMNkPV_____ | function: receptor internalization, induced; protein degradation | note: ubiquitination regulates but is not required for receptor downregulation | PMID 18212250
